Organism: Yarrowia lipolytica (strain CLIB 122 / E 150) (Yeast) (Candida lipolytica)

Sub-pathway: S-methyl-5-thio-alpha-D-ribose 1-phosphate from S-methyl-5'-thioadenosine (phosphorylase route)
Step 1 of 1: S-methyl-5'-thioadenosine phosphorylase, gene MEU1 (YALI0B13420g), UniProt Q6CES3, EC 2.4.2.28
  S-methyl-5'-thioadenosine + phosphate => 5-(methylsulfanyl)-alpha-D-ribose 1-phosphate + adenine [RHEA:11852]
  Location: Cytoplasm. Nucleus
  Function: Catalyzes the phosphorolytic cleavage of S-methyl-5'-thioadenosine (MTA) to adenine and 5-methylthioribose1-phosphate. Involved in the breakdown of MTA, a major by-product of polyamine biosynthesis. Responsible for the first step in the methionine salvage pathway after MTA has been generated from S-adenosylmethionine. Has broad substrate specificity with 6-aminopurine nucleosides as preferred substrates.
  Evidence for the pathway: by sequence model

Sub-pathway: L-methionine from S-methyl-5-thio-alpha-D-ribose 1-phosphate
Step 1 of 6: Methylthioribose-1-phosphate isomerase, gene MRI1 (YALI0A16698g), UniProt Q6CGS4, EC 5.3.1.23
  5-(methylsulfanyl)-alpha-D-ribose 1-phosphate = 5-(methylsulfanyl)-D-ribulose 1-phosphate [RHEA:19989]
  Location: Cytoplasm. Nucleus
  Function: Catalyzes the interconversion of methylthioribose-1-phosphate (MTR-1-P) into methylthioribulose-1-phosphate (MTRu-1-P).
  Evidence for the pathway: by sequence model
Step 2 of 6: Methylthioribulose-1-phosphate dehydratase, gene MDE1 (YALI0C20427g), UniProt Q6CBB0, EC 4.2.1.109
  5-(methylsulfanyl)-D-ribulose 1-phosphate = 5-methylsulfanyl-2,3-dioxopentyl phosphate + H2O [RHEA:15549]
  Cofactors: Zn(2+)
  Location: Cytoplasm
  Evidence for the pathway: by sequence model
Step 3 of 6: Enolase-phosphatase E1, gene UTR4 (YALI0D16797g), UniProt Q6C8V1, EC 3.1.3.77
  5-methylsulfanyl-2,3-dioxopentyl phosphate + H2O = 1,2-dihydroxy-5-(methylsulfanyl)pent-1-en-3-one + phosphate [RHEA:21700]
  Cofactors: Mg(2+)
  Location: Cytoplasm. Nucleus
  Function: Bifunctional enzyme that catalyzes the enolization of 2,3-diketo-5-methylthiopentyl-1-phosphate (DK-MTP-1-P) into the intermediate 2-hydroxy-3-keto-5-methylthiopentenyl-1-phosphate (HK-MTPenyl-1-P), which is then dephosphorylated to form the acireductone 1,2-dihydroxy-3-keto-5-methylthiopentene (DHK-MTPene).
  Evidence for the pathway: by sequence model
Step 4 of 6: Enolase-phosphatase E1, gene UTR4 (YALI0D16797g), UniProt Q6C8V1, EC 3.1.3.77
  5-methylsulfanyl-2,3-dioxopentyl phosphate + H2O = 1,2-dihydroxy-5-(methylsulfanyl)pent-1-en-3-one + phosphate [RHEA:21700]
  Cofactors: Mg(2+)
  Location: Cytoplasm. Nucleus
  Function: Bifunctional enzyme that catalyzes the enolization of 2,3-diketo-5-methylthiopentyl-1-phosphate (DK-MTP-1-P) into the intermediate 2-hydroxy-3-keto-5-methylthiopentenyl-1-phosphate (HK-MTPenyl-1-P), which is then dephosphorylated to form the acireductone 1,2-dihydroxy-3-keto-5-methylthiopentene (DHK-MTPene).
  Evidence for the pathway: by sequence model
Step 5 of 6: Acireductone dioxygenase, gene ADI1 (YALI0A14498g), UniProt Q6CH03, EC 1.13.11.54, 1.13.11.53
  1,2-dihydroxy-5-(methylsulfanyl)pent-1-en-3-one + O2 = 4-methylsulfanyl-2-oxobutanoate + formate + 2 H(+) [RHEA:24504]
  1,2-dihydroxy-5-(methylsulfanyl)pent-1-en-3-one + O2 = 3-(methylsulfanyl)propanoate + CO + formate + 2 H(+) [RHEA:14161]
  Cofactors: Fe(2+), Ni(2+)
  Location: Cytoplasm. Nucleus
  Function: Catalyzes 2 different reactions between oxygen and the acireductone 1,2-dihydroxy-3-keto-5-methylthiopentene (DHK-MTPene) depending upon the metal bound in the active site. Fe-containing acireductone dioxygenase (Fe-ARD) produces formate and 2-keto-4-methylthiobutyrate (KMTB), the alpha-ketoacid precursor of methionine in the methionine recycle pathway. Ni-containing acireductone dioxygenase (Ni-ARD) produces methylthiopropionate, carbon monoxide and formate, and does not lie on the methionine recycle pathway.
  Evidence for the pathway: by sequence model

Pathway: L-methionine biosynthesis via salvage pathway (amino-acid biosynthesis) in Yarrowia lipolytica (strain CLIB 122 / E 150) (Yeast) (Candida lipolytica).
